MNXR138886: L-Tryptophan,tetrahydrobiopterin:oxygen oxidoreductase (5-hydroxylating)

Reaction: 5,6,7,8-tetrahydrobiopterin + O2 + L-tryptophan = (4aS,6R)-4a-hydroxy-L-erythro-5,6,7,8-tetrahydrobiopterin + 5-hydroxytryptophan
Mass and charge balanced.
Compounds:
- 5,6,7,8-tetrahydrobiopterin (MNXM1364258; chebi:15372), C9H15N5O3, charge 0, SMILES CC(O)C(O)C1CNC2=C(N1)C(=O)NC(N)=N2
- O2 (MNXM735438; chebi:15379), O2, charge 0, SMILES O=O
- L-tryptophan (MNXM741553; chebi:57912), C11H12N2O2, charge 0, SMILES [NH3+][C@@H](CC1=CNC2=C1C=CC=C2)C(=O)[O-]
- (4aS,6R)-4a-hydroxy-L-erythro-5,6,7,8-tetrahydrobiopterin (MNXM31340; chebi:15642), C9H15N5O4, charge 0, SMILES C[C@H](O)[C@H](O)[C@H]1CNC2=NC(N)=NC(=O)[C@]2(O)N1
- 5-hydroxytryptophan (MNXM730545; chebi:28171), C11H12N2O3, charge 0, SMILES NC(CC1=CNC2=C1C=C(O)C=C2)C(=O)O

The same reaction in each source database:
- BiGG TRPHYDRO2 (L-Tryptophan,tetrahydrobiopterin:oxygen oxidoreductase (5-hydroxylating)): 5-Hydroxy-L-tryptophan + Tetrahydrobiopterin-4a-carbinolamine = O2 O2 + L-Tryptophan + Tetrahydrobiopterin
